Curated chemical-gene interactions, Comparative Toxicogenomics Database
Organism: Oryctolagus cuniculus

Interactions in context:
- the compound inhibits the reaction [Oxygen deficiency results in increased expression of HIF1A protein] (PMID 15913578)
- the compound inhibits the reaction [Oxygen deficiency results in increased expression of SERPINE1 mRNA] (PMID 15913578)
- the compound inhibits the reaction [Oxygen deficiency results in increased phosphorylation of SRC protein] (PMID 15913578)

Compound: Rotenone (MeSH D012402)
